Source: MetaCyc pathway diagram

Processes:
1. hexulose 6-phosphate <=> F6P
   catalysed by: RmpB; TK0475
2. F6P <=> D-glucopyranose 6-phosphate
   catalysed by: glucose-6-phosphate isomerase; FruI; Pgi (inhibited by D-gluconate 6-phosphate); plastidic phosphoglucose isomerase [plastid]; PgiA (inhibited by β-D-fructose 1,6-bisphosphate, β-D-fructofuranose 1-phosphate, α-D-mannopyranose 6-phosphate); Pgi; cytosolic glucose-6-phosphate isomerase [cytoplasm]; Pgi (inhibited by D-gluconate 6-phosphate, phosphoenolpyruvate); SA-36; PHI [amyloplast] (inhibited by Cd2+ [amyloplast], D-ribose 5-phosphate [amyloplast], D-ribulose 5-phosphate [amyloplast], D-gluconate 6-phosphate [amyloplast], Sr2+ [amyloplast], Zn2+ [amyloplast], Hg2+ [amyloplast], Ni2+ [amyloplast])
3. D-glucopyranose 6-phosphate + NADP+ => H+ + NADPH + 6-phospho D-glucono-1,5-lactone
   catalysed by: Zwf (inhibited by ATP [outer membrane-bounded periplasmic space], D-ribulose 5-phosphate [outer membrane-bounded periplasmic space]); glucose-6-phosphate dehydrogenase; Zwf (inhibited by NADPH); Zwf (inhibited by PLP, 1-fluoro-2,4-dinitrobenzene); G6PD
4. H2O + 6-phospho D-glucono-1,5-lactone => D-gluconate 6-phosphate + H+
   catalysed by: Pgl; 6-phosphogluconolactonase [peroxisome]; 6PGL; 6PGL [endoplasmic reticulum]
5. D-gluconate 6-phosphate + NAD+ => NADH + D-ribulose 5-phosphate + CO2
   catalysed by: Gnd (inhibited by D-erythrose 4-phosphate, β-D-fructose 1,6-bisphosphate); GndA
6. formaldehyde + D-ribulose 5-phosphate <=> hexulose 6-phosphate
   catalysed by: TK0475; RmpA (needs or is activated by Mn2+, Mg2+) (inhibited by EDTA, tiron, o-phenanthroline); Hps; RmpA (needs or is activated by Mg2+) (inhibited by Pb2+, EDTA, Cu2+, Hg2+, glycolaldehyde)

Pathway name: formaldehyde oxidation I

Identifier: RUMP-PWY
